LPS lipid A biosynthesis in Hydrogenovibrio crunogenus (strain DSM 25203 / XCL-2) (Thiomicrospira crunogena)

Class: Bacterial outer membrane biogenesis

Member: Bifunctional protein GlmU, gene glmU (Tcr_2163), UniProt Q31DM2, EC 2.7.7.23, 2.3.1.157
  alpha-D-glucosamine 1-phosphate + acetyl-CoA = N-acetyl-alpha-D-glucosamine 1-phosphate + CoA + H(+) [RHEA:13725]
  N-acetyl-alpha-D-glucosamine 1-phosphate + UTP + H(+) = UDP-N-acetyl-alpha-D-glucosamine + diphosphate [RHEA:13509]
  Cofactors: Mg(2+)
  Location: Cytoplasm
  Function: Catalyzes the last two sequential reactions in the de novo biosynthetic pathway for UDP-N-acetylglucosamine (UDP-GlcNAc). The C-terminal domain catalyzes the transfer of acetyl group from acetyl coenzyme A to glucosamine-1-phosphate (GlcN-1-P) to produce N-acetylglucosamine-1-phosphate (GlcNAc-1-P), which is converted into UDP-GlcNAc by the transfer of uridine 5-monophosphate (from uridine 5-triphosphate), a reaction catalyzed by the N-terminal domain.
  Evidence for the pathway: by sequence model
Member: Lipid-A-disaccharide synthase, gene lpxB (Tcr_1273), UniProt Q31G55, EC 2.4.1.182
  a lipid X + a UDP-2-N,3-O-bis[(3R)-3-hydroxyacyl]-alpha-D-glucosamine = a lipid A disaccharide + UDP + H(+) [RHEA:67828]
  Evidence for the pathway: by sequence model
Member: UDP-3-O-acylglucosamine N-acyltransferase, gene lpxD (Tcr_1276), UniProt Q31G52, EC 2.3.1.191
  a UDP-3-O-[(3R)-3-hydroxyacyl]-alpha-D-glucosamine + a (3R)-hydroxyacyl-[ACP] = a UDP-2-N,3-O-bis[(3R)-3-hydroxyacyl]-alpha-D-glucosamine + holo-[ACP] + H(+) [RHEA:53836]
  Function: Catalyzes the N-acylation of UDP-3-O-acylglucosamine using 3-hydroxyacyl-ACP as the acyl donor. Is involved in the biosynthesis of lipid A, a phosphorylated glycolipid that anchors the lipopolysaccharide to the outer membrane of the cell.
  Evidence for the pathway: by sequence model
